Pathway figure: Signaling cascades involving EGR1, PTEN, DMP1, ARF, and the p53 network
Paper: Tumor suppression by the EGR1, DMP1, ARF, p53, and PTEN network. Kazushi Inoue, et al. Cancer Invest. ;36(9-10):520-536. PMC6500763, F1
Text mining of the figure suggests these Homo sapiens genes: EGR1, MDM2, TGFB1, PTEN, BBC3

Caption: Published studies showed that Dmp1 receives oncogenic signals from mutant Ras () or overexpressed HER2 () and directly transactivates the Arf promoter (). This p19Arf induction, in turn, neutralizes all the activities of Mdm2 and activates p53. Our study shows that the Dmp1 protein directly interacts with p53 and blocks the activities of Mdm2, especially in epithelial cells and T lymphocytes (). Dmp1 also stabilizes p53 binding to transcriptional target genes (). These two mechanisms will act synergistically to boost the p53 activity to prevent tumorigenesis. The Dmp1 promoter has binding sites for Egr1 () and the transcription factor Egr1 is one of the target genes for Dmp1 that has tumor-suppressive activity (). Egr1 mediates p53-independent c-Myc-induced apoptosis via a non-canonical ARF-dependent transcriptional mechanism (, ). Both the Dmp1 and Arf promoter has numerous binding sites for Egr1 where Egr proteins play critical roles in the Arf-C/EBPβ pathway () in oncogene-induced senescence. In addition Arf promotes sumoylation of several interacting proteins such as Egr1, topoisomerase I, Mdm2, and p53 (–) suggesting extensive crosstalks. Both PTEN and p53 are transcriptional targets for EGR1 (, ). In addition to Egr1-Dmp1-Arf-p53-Pten signaling, EGR1 transactivates the Fibronectin (FN) and TGFβ1 promoters for tumor suppression (). The signaling pathways that connect p53 and Dmp1α (negative feedback), DMP1β and RB are currently under investigation (discontinuous lines).
